TCR signaling pathway
Activation of counter-regulatory mechanisms in a rat renal acute rejection model. Bayram Edemir, et al. BMC Genomics. 2008;9:71-71. PMC2262896, Figure 4

TCR signaling pathway. Ingenuity Pathways Knowledge Base was used to display pathways containing multiple differently expressed genes. Significant up-regulation of genes in the canonical TCR signaling pathway was observed after allogeneic transplantation. Up-regulated genes are highlighted in red the down-regulated genes are highlighted in green.

Possible Homo sapiens genes, matched automatically to the figure's text: CD28, SHB, LCK, FYN, CBL, CSK, LAT, ITK, CRB2, RAC1, TEC, CRP, NEK1, NEK2, ELK1
